# Istisociclib (USAN)
KEGG drug D12868

Properties
- Formula: C16H25N5
- Exact mass: 287.2110
- Mol weight: 287.40

Efficacy
- Antineoplastic, Cyclin-dependent kinase (CDK) inhibitor

Targets
- CDK9

Pathways of the targets
- Transcriptional misregulation in cancer (hsa05202)

Class
- Antineoplastic
- DG03138  CDK inhibitor

Classification
- Drug groups > Antineoplastic > DG03138  CDK inhibitor
- Target-based classification of drugs > Protein kinases > Serine/threonine kinases > CMGC group > CDK9

Cross-references
- CAS: 2416873-83-9
- PubChem: 497621281
